C 5.0 decision tree that gave the best model to predict TN BrCa patients from other BrCa patients
Differential kynurenine pathway metabolism in highly metastatic aggressive breast cancer subtypes: beyond IDO1-induced immunosuppression. Benjamin Heng, et al. Breast Cancer Res. 2020;22:113. PMC7590459, F6

Schematic representation of the C 5.0 decision tree that gave the best model to predict TN BrCa patients from other BrCa patients. The schematic flowchart of the C5 decision tree is being used as a classification model to predict BrCa subtypes. The C5 decision tree is applied to discriminate TN cases from non-TN cases (i.e., luminal and HER2-enriched). The predictors used to sort the cases into various groups were 3HAA, AA/KYN ratio, 3HK, K/T ratio, and 3HK/KYN ratio. This was done in a hierarchical order of importance, calculated by the analytical software (data not shown). The purpose of the model is to completely segregate all the TN cases from the non-TN cases using cutoff values from the computed predictors that are iterated by the C5 decision tree algorithm. For example, a BrCa patient with a AA/KYN ratio of less than or equal to 2540.6 (#), a 3HAA concentration was greater than 22.68 nM (#), a 3HK/KYN ratio was less than or equal to 7516.96 (#), a 3HK was less than or equal to 136.84 nM (#), and a K/T ratio greater than 55.47 (#), then the model predicted them to have non-triple-negative cancer with an accuracy of 95.2%

Automatic matches of the figure's words to Homo sapiens gene names (unchecked): BRCA1, BRCA2, TYRP1
